Cg1211 - Corynebacteriaceae
Corynebacteriaceae, RegPrecise 3

Biological process: Metabolite transport
Regulator family: MarR
Regulator type: Transcription factor
Genomes: Corynebacterium efficiens YS-314 (2 genes); Corynebacterium glutamicum ATCC 13032 (2 genes); Corynebacterium amycolatum SK46 (2 genes)
Most common sites: TATTGTATCATGCAATT, AATTGTATGATACAAAT, ATTTGTATCATACAATT, AATTGCATGATACAATA, TGTTGCATGATGCAATA, AATTGCATGATGCAATA

Regulated gene orthologs, most conserved first:
- cg1211 (Predicted drug resistance regulator, MarR family): 3 of 3 genomes (CE1632, cg1211, CORAM0001_1421)
- cg1212 (Predicted transporter, MFS family): 3 of 3 genomes (CE1631, cg1212, CORAM0001_1422)
